siroheme biosynthesis

Organisms with evidence: Methanobacterium ivanovii, Salmonella enterica subsp. enterica serovar Typhimurium, Escherichia coli str. K-12 substr. MG1655, Saccharomyces cerevisiae, Pseudomonas denitrificans (nom. rej.), Priestia megaterium, Paracoccus pantotrophus
Source: MetaCyc

Identifier: PWY-5194
Pathway class: Porphyrin Compound Biosynthesis
Linked pathways: uroporphyrinogen-III -> tetrapyrrole biosynthesis I (from glutamate)
Expected taxonomic range: Archaeoglobi; Viridiplantae; Fungi; Bacteria

Reaction steps:
1. S-adenosyl-L-methionine + uroporphyrinogen-III => H+ + S-adenosyl-L-homocysteine + precorrin-1 (EC 2.1.1.107; UROPORIIIMETHYLTRANSA-RXN)
   enzyme: S-adenosyl-L-methionine:uroporphyrinogen-III C-methyltransferase [Methanobacterium ivanovii], encoded by corA (P29564)
   enzyme: uroporphyrinogen-III (C2)-methyltransferase [Salmonella enterica], encoded by cysG (STM3477)
   enzyme: S-adenosyl-L-methionine:uroporphyrinogen-III C-methyltransferase [Escherichia coli], encoded by cysG (b3368); located in cytosol
   enzyme: uroporphyrinogen-III C-methyltransferase [Saccharomyces cerevisiae], encoded by MET1 (YKR069W)
   enzyme: uroporphyrin-III (C2)-methyltransferase [Pseudomonas denitrificans], encoded by cobA (P21631); inhibited by uroporphyrinogen-III (allosteric)
2. S-adenosyl-L-methionine + precorrin-1 => S-adenosyl-L-homocysteine + precorrin-2 (EC 2.1.1.107; RXN-8675)
   enzyme: uroporphyrinogen-III (C7)-methyltransferase [Salmonella enterica], encoded by cysG (STM3477)
   enzyme: uroporphyrin-III (C7)-methyltransferase [Pseudomonas denitrificans], encoded by cobA (P21631); inhibited by S-adenosyl-L-homocysteine (allosteric)
   enzyme: S-adenosyl-L-methionine:precorrin-1 C-methyltransferase [Methanobacterium ivanovii], encoded by corA (P29564)
   enzyme: precorrin-1 C-methyltransferase [Saccharomyces cerevisiae], encoded by MET1 (YKR069W)
   enzyme: S-adenosyl-L-methionine:precorrin-1 C-methyltransferase [Escherichia coli], encoded by cysG (b3368); located in cytosol
3. precorrin-2 + NAD+ => 2 H+ + sirohydrochlorin + NADH (EC 1.3.1.76; DIMETHUROPORDEHYDROG-RXN)
   enzyme: precorrin-2 dehydrogenase [Escherichia coli], encoded by cysG (b3368); located in cytosol
   enzyme: precorrin-2 dehydrogenase [Bacillus megaterium], encoded by sirC (P61818)
   enzyme: precorrin-2 dehydrogenase [Salmonella enterica], encoded by cysG (STM3477)
   enzyme: precorrin-2 dehydrogenase [Saccharomyces cerevisiae], encoded by MET8 (YBR213W)
4. sirohydrochlorin + Fe2+ => 2 H+ + siroheme (EC 4.99.1.4; SIROHEME-FERROCHELAT-RXN)
   enzyme: sirohydrochlorin ferrochelatase [Salmonella enterica], encoded by cysG (STM3477)
   enzyme: sirohydrochlorin ferrochelatase [Paracoccus pantotrophus], encoded by cbiX (A0A023GPI5)
   enzyme: sirohydrochlorin ferrochelatase [Saccharomyces cerevisiae], encoded by MET8 (YBR213W)
   enzyme: sirohydrochlorin ferrochelatase [Bacillus megaterium], encoded by cbiX (O87690), sirB (P61817)
   enzyme: sirohydrochlorin ferrochelatase [Escherichia coli], encoded by cysG (b3368); located in cytosol

Genes (8): corA, cysG, MET1, cobA, sirC, MET8, cbiX, sirB
